Kinase: AURKB (aurora kinase B)
Organism: Sus scrofa
Source: PhosphoSitePlus kinase-substrate dataset
Notation: residue and position, then seven residues on each side, with modifiable residues in lower case

Substrates (1):
- AURKB (aurora kinase B): T232 APSLRRKtMCGTLDY in Pkinase (in vivo)
